Pathway figure: Summary of the interactions between the PI3K/AKT pathway and RUNX2 with integration of the TGFB pathway
Paper: RUNX2 and the PI3K/AKT axis reciprocal activation as a driving force for tumor progression. Karine A. Cohen-Solal, et al. Mol Cancer. 2015;14:137. PMC4513933, F2
Candidate Homo sapiens genes, from OCR of the figure and alias matching: PTEN, GSK3B, SMURF2, RUNX2, MMP9, MMP2, MMP14, MMP13, SNAI2, IHH, SOX9, SMAD3

Caption: Summary of the interactions between the PI3K/AKT pathway and RUNX2 with integration of the TGFβ pathway. Some genes regulated by RUNX2 and supporting different aspects of tumor progression are represented. The activation of growth factor receptors, such as G-protein coupled receptors (GPCR), receptor tyrosine kinases (RTKs), TGFβ receptor, results in successive activation of PI3K and AKT. PTEN inactivation also results in activation of PI3K and AKT. AKT activation positively regulates RUNX2 expression and activity by direct and indirect mechanisms as shown in Fig. . Reciprocally, RUNX2 activates the PI3K/AKT pathway by regulation if its components, PI3K and AKT, or regulation of mTOR and RICTOR, two majors components of mTORC2, which phosphorylates AKT on serine 473. Upon receptor activation, the kinases ERK and p38 also phosphorylate and activate RUNX2. Through partnering with SMADs transcription factors, RUNX2, (TGFβ target gene itself) activates the expression of genes involved in EMT, invasion and the metastatic cascade, angiogenesis and bone disease. OPN: osteopontin; BSP: Bone sialoprotein; MMP: Matrix metalloproteinase; FAK: Focal adhesion kinase; IHH: Indian hedgehog; PTHrP: Parathyroid hormone-related protein; VEGF: Vascular endothelial growth factor; IL8: Interleukin-8. IL11: Interleukin-11; PAI-1: Plasminogen activator inhibitor-1
